Type: protein
Organism: Homo sapiens

Curated causal relations that act on it:
[this protein] ([this protein]) up-regulates [this protein] by phosphorylation at Ser171 (HLQTCCGsLAYAAPE), Ser529 (KGAKVFGsLERGLDK), Thr398 (SQFTKYWtESNGVES), Thr167 (NKDYHLQtCCGSLAY), Ser356 (DIKSNNWsLEDVTAS), Ser431 (ENVYTPKsAVKNEEY), Ser391 (GAATPRTsQFTKYWT), Ser505 (SPERRCRsVELDLNQ), Thr539 (RGLDKVItVLTRSKR), Ser407 (SNGVESKsLTPALCR), Thr494 (TGTDKLMtGVISPER).
  Evidence (PMID 16216881; Homo sapiens): We have mapped no less than 16 autophosphorylation sites including serines, threonines, and a tyrosine residue and show that the phosphorylation of thr167 and ser171 is required for the activation of [this protein].
  Evidence (PMID 16216881; Homo sapiens): We have mapped no less than 16 autophosphorylation sites including serines, threonines, and a tyrosine residue and show that the phosphorylation of thr167 and ser171 is required for the activation of [this protein].We have not yet explored the role of autophosphorylation of nine residues in the c-terminal, autoinhibitory domain (fig. 4c). An enticing hypothesis is that these autophosphorylations decrease the inhibitory potency of this domain and thereby contribute to the activation of the kinase.

STK11 (Serine/threonine-protein kinase STK11) up-regulates [this protein] by phosphorylation at Thr167 (NKDYHLQtCCGSLAY).
  Evidence (PMID 16216881; Homo sapiens): Site-directed mutagenesis indicated that thr167 and ser171, located between the dfg and ape motifs in the activation loop or t-loop, need to be autophosphorylated for [this protein] to be active as a protein kinase (fig. 5). These sites are conserved in all other ampk-related protein kinases (fig. 4a), and the site corresponding to thr167 has been shown to be phosphorylated by protein kinase lkb1 (5).

Regulated entity: MELK
Identifier: Q14680
Protein name: Maternal embryonic leucine zipper kinase